Glycan: Zwitterionic glycosphingolipid 2
KEGG glycan G12804
Also called: ZGL2; (GlcN)1 (Man)1 (Cer)1 (Ino-P)1

[Properties]
* Composition: (GlcN)1 (Man)1 (Cer)1 (Ino-P)1

[Cross-references]
* GlyTouCan: G89367FO
* JCGGDB: JCGG-STR016113

[References]
* Aoki K et al. Structural elucidation of novel phosphocholine-containing glycosylinositol-phosphoceramides in filamentous fungi and their induction of cell death of cultured rice cells. Biochem J 378:461-72 (2004) PMID:14583095
